SynGO synapse annotation of Efnb3
GO-CAM causal activity model. Organism: Mus musculus.
Rationale: Mossy fiber posttetanic potentiation (PTP) and LTP measured in CA3 granule neurons after tetanic stimulation induced in the stratum lucidum is impaired in hetero- and homozygotic ephrin-B3lacZ mice that express a mutant, likely dominant-negative (Fig. 4), version of ephrin-B3 (β-galactosidase fused to intracellular C-terminus of ephrin-B3) (Fig 3). Short-term plasticity in the mossy fibers in these mice was normal (Fig. 5). Experimental description: Hippocampal tissue was dissected from postnatal day 1 (PD1) mice
Gene products: Efnb3

Annotated activities:
1. activity of Efnb3 [electrophysiology assay, knockout, patch-clamp recording: PMID 16571754]
   part of: trans-synaptic signaling by trans-synaptic complex, modulating synaptic transmission (occurs in glutamatergic synapse (part of hippocampal formation)) [PMID 16571754]

2. activity of Efnb3 [electrophysiology assay, knockout, patch-clamp recording: PMID 16571754]
   part of: trans-synaptic signaling by trans-synaptic complex, modulating synaptic transmission (occurs in hippocampal mossy fiber to CA3 synapse) [PMID 16571754]